Left side:
- a 1,2-diacyl-3-(9Z,12Z-octadecadienoyl)-glycerol [1,2-diacyl-3-linoleoylglycerol]: CHEBI:228231; formula C23H36O6R2, charge 0; SMILES [1*]C(=O)OCC(COC(=O)CCCCCCC/C=C\C/C=C\CCCCC)OC([2*])=O
- an N-(omega-hydroxy-ultra-long chain fatty acyl)-sphing-4-enine [N-(ω-hydroxy-ultra-long chain fatty acyl)sphingosine]: CHEBI:157663; formula C20H39NO4R, charge 0; SMILES CCCCCCCCCCCCC/C=C/[C@@H](O)[C@H](CO)NC(=O)[1*]CO
Right side:
- an N-(omega-(9Z,12Z-octadecadienoyloxy)-ultra-long chain fatty acyl)-sphing-4-enine [N-(ω-linoleoyloxy-ultra-long chain fatty acyl)sphingosine]: CHEBI:157662; formula C38H69NO5R, charge 0; SMILES CCCCC/C=C\C/C=C\CCCCCCCC(=O)OC[1*]C(=O)N[C@@H](CO)[C@H](O)/C=C/CCCCCCCCCCCCC
- a 1,2-diacylglycerol [1,2-diglyceride]: CHEBI:49172; formula C5H6O5R2, charge 0; SMILES [1*]C(=O)OCC(CO)OC([2*])=O
Reaction SMILES (left to right): [1*]C(=O)OCC(COC(=O)CCCCCCC/C=C\C/C=C\CCCCC)OC([2*])=O.CCCCCCCCCCCCC/C=C/[C@@H](O)[C@H](CO)NC(=O)[1*]CO>>CCCCC/C=C\C/C=C\CCCCCCCC(=O)OC[1*]C(=O)N[C@@H](CO)[C@H](O)/C=C/CCCCCCCCCCCCC.[1*]C(=O)OCC(CO)OC([2*])=O
Status: preliminary, chemically balanced.

These participants make up RHEA:78007: a 1,2-diacyl-3-(9Z,12Z-octadecadienoyl)-glycerol + an N-(omega-hydroxy-ultra-long chain fatty acyl)-sphing-4-enine = an N-(omega-(9Z,12Z-octadecadienoyloxy)-ultra-long chain fatty acyl)-sphing-4-enine + a 1,2-diacylglycerol
Gene Ontology function: GO:0106341 omega-hydroxyceramide transacylase activity
Specific form of: an N-(omega-hydroxy-ultra-long chain fatty acyl)-sphing-4-enine + a (9Z,12Z)-octadecadienoyl-containing triacyl-sn-glycerol = an N-(omega-(9Z,12Z-octadecadienoyloxy)-ultra-long chain fatty acyl)-sphing-4-enine + a diacylglycerol (RHEA:65692)
